ME 3229
Mus musculus, Comparative Toxicogenomics Database, MeSH C412309

Interactions in context:
- ABCG2 protein affects the transport of ME 3229 metabolite (PMID 15846469)
